Regulon: hbs regulon
Organism: Bacillus subtilis 168
Source: CoryneRegNet 7
Regulator gene: BSU_22790, non-specific DNA-binding protein HBsu

Targets (1):
- hbs (BSU_22790), non-specific DNA-binding protein HBsu: experimental (DBTBS), PMID 10231583
